A KEGG ortholog group

Pathways
* Neuroactive ligand-receptor interaction (map04080)
* Hormone signaling (map04081)
* Parathyroid hormone synthesis, secretion and action (map04928)
* Endocrine and other factor-regulated calcium reabsorption (map04961)
* Rheumatoid arthritis (map05323)

Diseases
* Hypoparathyroidism (H01862)

Functional classification
* KEGG Orthology (KO) > Brite Hierarchies > Protein families: signaling and cellular processes > Cytokines and neuropeptides
* Cytokines and neuropeptides > Neuropeptides > GPCR binding

Name of this ortholog: parathyroid hormone
KEGG ortholog K05261
Symbol: PTH

Genes in model organisms
* Homo sapiens (human): PTH
* Mus musculus (house mouse): Pth
* Rattus norvegicus (rat): Pth
* Danio rerio (zebrafish): pth1b, pth1a

References
* Hendy GN et al. Nucleotide sequence of cloned cDNAs encoding human preproparathyroid hormone. Proc Natl Acad Sci U S A 78:7365-9 (1981) PMID:6950381
